Organism: Bos taurus
Type: enzyme
EC: 3.2.1.23
General function: Carbohydrate transport and metabolism
Specific function: Cleaves beta-linked terminal galactosyl residues from gangliosides, glycoproteins, and glycosaminoglycans.

Associated metabolites
Beta-D-Galactose

Protein: Beta-galactosidase (gene GLB1, UniProt Q58D55, BMDBP00925)